Regulator: SIK1
Type: protein
Organism: Homo sapiens
Identifier: P57059
Protein name: Serine/threonine-protein kinase SIK1

Targets:
1. SIK1 down-regulates CRTC1 by phosphorylation at Ser167. PMID 16817901
2. SIK1 down-regulates the activity of CRTC2 by phosphorylation at Ser348, Ser70. PMID 16306228
3. SIK1 down-regulates CRTC2 by phosphorylation at Ser171. PMID 16817901
4. SIK1 down-regulates CRTC3 by phosphorylation at Ser162. PMID 16817901